Defective ACTH causes obesity and POMCD

Organism: Homo sapiens
Source: Reactome R-HSA-5579031

The precursor peptide pro-opiomelanocortin (POMC) gives rise to many peptide hormones through cleavage. The cleavage products corticotropin (ACTH) and beta-lipotropin give rise to smaller peptides that have distinct biologic activities: alpha-melanotropin and corticotropin-like intermediate lobe peptide (CLIP) are formed from ACTH; gamma-LPH and beta-endorphin are formed from beta-LPH. ACTH (POMC(138-176) stimulates the adrenal glands to release cortisol, a glucocorticoid released in response to stress whose primary functions are to stimulate gluconeogenesis, suppress the immune system and aid metabolism of fats, proteins and carbohydrates.
Defects in ACTH can cause obesity (MIM:601665) resulting in excessive accumulation of body fat (Challis et al. 2002, Millington 2013). Defects in ACTH can also cause pro-opiomelanocortinin deficiency (POMCD; MIM:609734) where affected individuals present early-onset obesity, adrenal insufficiency and red hair (Krude et al. 1998, Krude et al. 2003).
Evidence (PubMed): 12851321, 23252752, 9620771, 12165561

Parent pathway: Diseases of metabolism

Steps:

1. Defective ACTH does not bind MCR2
Failed reaction: it does not take place, and no products form. Normal inputs: ACTH mutants [extracellular region] + MC2R [plasma membrane]
Adrenocorticotropic hormone (ACTH, POMC(138-176)) stimulates the adrenal glands, via its binding to adrenocorticotropic hormone receptor (MC2R) and subsequent downstream signaling, to release cortisol, a glucocorticoid released in response to stress whose primary functions are to stimulate gluconeogenesis, suppress the immune system and aid metabolism of fats, proteins and carbohydrates.
Defects in ACTH can cause obesity (MIM:601665) resulting in excessive accumulation of body fat. Defects in ACTH can also cause pro-opiomelanocortinin deficiency (POMCD; MIM:609734) where affected individuals present early-onset obesity, adrenal insufficiency and red hair. Mutations causing POMCD include E79*, R236G and L25* (Krude et al. 1998, Challis et al. 2003, Krude et al. 2003).
Where:
  ACTH mutants = any of POMC(138-176) E79*, POMC(138-176) K25*, POMC(138-176) R236G
Evidence (PubMed): 14557433, 9620771, 12165561

Genes (2): MC2R, POMC